An enzyme

Reaction:
  (1) 1-hydroxy-1,2-dihydrolycopene = lycopene + H2O
  (2) 1,1'-dihydroxy-1,1',2,2'-tetrahydrolycopene = 1-hydroxy-1,2-dihydrolycopene + H2O

Reactions in KEGG:
  gamma-Carotene + H2O <=> 1'-Hydroxy-gamma-carotene (R07516)
  Anhydrorhodovibrin + H2O <=> Rhodovibrin (R07522)
  3,4-Dihydroanhydrorhodovibrin + H2O <=> 3',4'-Dihydrorhodovibrin (R07528)
  all-trans-Neurosporene + H2O <=> Chloroxanthin (R07532)
  Spheroidene + H2O <=> Hydroxyspheroidene (R07536)
  Spheroidenone + H2O <=> Hydroxyspheroidenone (R07539)
  Chlorobactene + H2O <=> Hydroxychlorobactene (R07543)
  Lycopene + H2O <=> 1-Hydroxy-1,2-dihydrolycopene (R07519)
  1,1'-Dihydroxylycopene <=> 1-Hydroxy-1,2-dihydrolycopene + H2O (R09790)

Substrates:
  1-hydroxy-1,2-dihydrolycopene; 1,1'-dihydroxy-1,1',2,2'-tetrahydrolycopene

Products:
  lycopene; H2O; 1-hydroxy-1,2-dihydrolycopene

Pathways:
  Carotenoid biosynthesis (map00906)
  Metabolic pathways (map01100)
  Biosynthesis of secondary metabolites (map01110)

Name of this enzyme: carotenoid 1,2-hydratase
EC 4.2.1.131
Class: Lyases > Carbon-oxygen lyases > Hydro-lyases
Systematic name: lycopene hydro-lyase (1-hydroxy-1,2-dihydrolycopene-forming)
Also called: CrtC

Comment:
  In Rubrivivax gelatinosus [1] and Thiocapsa roseopersicina [2] both products are formed, whereas Rhodobacter capsulatus [1] only gives 1-hydroxy-1,2-dihydrolycopene. Also acts on neurosporene giving 1-hydroxy-1,2-dihydroneurosporene with both organism but 1,1'-dihydroxy-1,1',2,2'-tetrahydroneurosporene only with Rubrivivax gelatinosus.

Orthologs:
  carotenoid 1,2-hydratase (crtC, K09844)

History:
  EC 4.2.1.131 created 2011

References:
  Steiger S et al. Heterologous expression, purification, and enzymatic characterization of the acyclic carotenoid 1,2-hydratase from Rubrivivax gelatinosus. Arch Biochem Biophys 414:51-8 (2003) PMID:12745254
  Hiseni A et al. Biochemical characterization of the carotenoid 1,2-hydratases (CrtC) from Rubrivivax gelatinosus and Thiocapsa roseopersicina. Appl Microbiol Biotechnol 91:1029-36 (2011) PMID:21590288
